Pathway figure: Cell wall and the response and tolerance to stresses of biotechnological relevance in yeasts
Paper: The cell wall and the response and tolerance to stresses of biotechnological relevance in yeasts. Ricardo A. Ribeiro, et al. Front Microbiol. 2022;13:953479. PMC9366716, F2
Automatic matches of the figure's words to Homo sapiens gene names (unchecked): ST14, LRG1, XPO1, MID1

Caption: Schematic representation of the CWI, HOG, and calcineurin signaling pathways and interactions. The cell wall integrity pathway (CWI), in blue, is the main pathway involved in the maintenance of yeast cell wall integrity. It is frequently activated by a signal starting at plasma membrane sensors (Wsc1-3, Mid2, Mtl1), which then trigger a cascade culminating in the phosphorylation of Slt2. Phosphorylated Slt2 activates the transcription factor Rlm1 and the SBF complex (Swi4/6), triggering a transcriptional response that elicit changes at cell wall level. Phosphoinositide synthesis (in orange) plays an important role in the activation of the CWI pathway by recruiting Rom1/2 to the plasma membrane, which activates the main regulator of the pathway, the GTPase Rho1. The CWI pathway receives input and interplays with other pathways, including the high osmolarity glycerol (HOG) pathway (in green) and the calcineurin pathway (in pink), represented in the figure, but also with the protein kinase A (PKA) and TOR signaling pathways. Details in the text.
